Relations between molecules in a Homo sapiens pathway from PathBank.
These relations were computed from reaction records, so a cited paper may support only one of the underlying steps.

- L-tryptophan is consumed under control of WARS1, WARS2.
- L-tryptophan is used to produce adenosine 5'-monophosphate [PMID 911815, 1874447, 1998498, 2176490, 2785919, 3170595 and 23 more].
- Each of WARS1, WARS2 controls production of adenosine 5'-monophosphate.
- Found in complexes with one another: FAU, RACK1, RPL10, RPL10A, RPL11, RPL12, RPL13, RPL13A, RPL14, RPL15, RPL17, RPL18, RPL18A, RPL19, RPL21, RPL22, RPL23, RPL23A, RPL24, RPL26, RPL27, RPL27A, RPL28, RPL29, RPL3, RPL30, RPL31, RPL32, RPL34, RPL35, RPL35A, RPL36, RPL36A, RPL37, RPL37A, RPL38, RPL39, RPL4, RPL41, RPL5, RPL6, RPL7, RPL7A, RPL8, RPL9, RPLP0, RPLP1, RPLP2, RPS10, RPS11, RPS12, RPS13, RPS14, RPS15, RPS15A, RPS16, RPS17, RPS18, RPS19, RPS2, RPS20, RPS21, RPS23, RPS24, RPS25, RPS26, RPS27, RPS28, RPS29, RPS3, RPS3A, RPS4X, RPS5, RPS6, RPS7, RPS8, RPS9, RPSA, UBA52 [PMID 11960984, 12777385, 14681386, 14681455, 14743216, 15883184 and 7 more].
- Found in complexes with one another: FAU, RACK1, RPL10, RPL10A, RPL11, RPL12, RPL13, RPL13A, RPL14, RPL15, RPL17, RPL18, RPL18A, RPL19, RPL21, RPL22, RPL23, RPL23A, RPL24, RPL26, RPL27, RPL27A, RPL28, RPL29, RPL3, RPL30, RPL31, RPL32, RPL34, RPL35, RPL35A, RPL36, RPL36A, RPL37, RPL37A, RPL38, RPL39, RPL4, RPL41, RPL5, RPL6, RPL7, RPL7A, RPL8, RPL9P7, RPLP0, RPLP1, RPLP2, RPS10, RPS11, RPS12, RPS13, RPS14, RPS15, RPS15A, RPS16, RPS17, RPS18, RPS19, RPS2, RPS20, RPS21, RPS23, RPS24, RPS25, RPS26, RPS27, RPS28, RPS29, RPS3, RPS3A, RPS4X, RPS5, RPS6, RPS7, RPS8, RPS9, RPSA, UBA52 [PMID 12777385, 14681386, 14681455, 25901680, 26684695, 30075139 and 2 more].
- Found in complexes with one another: FAU, RACK1, RPL10, RPL10A, RPL11, RPL12, RPL13, RPL13A, RPL14, RPL15, RPL17, RPL18, RPL18A, RPL19, RPL21, RPL22, RPL23, RPL23A, RPL24, RPL26, RPL27, RPL27A, RPL28, RPL29, RPL3, RPL30, RPL31, RPL32, RPL34, RPL35, RPL35A, RPL36, RPL36A, RPL37, RPL37A, RPL38, RPL39, RPL4, RPL41, RPL5, RPL6, RPL7, RPL7A, RPL8, RPL9P8, RPLP0, RPLP1, RPLP2, RPS10, RPS11, RPS12, RPS13, RPS14, RPS15, RPS15A, RPS16, RPS17, RPS18, RPS19, RPS2, RPS20, RPS21, RPS23, RPS24, RPS25, RPS26, RPS27, RPS28, RPS29, RPS3, RPS3A, RPS4X, RPS5, RPS6, RPS7, RPS8, RPS9, RPSA, UBA52 [PMID 12777385, 14681386, 14681455, 25901680, 26684695, 30075139 and 2 more].

Genes (83): FAU, RACK1, RPL10, RPL10A, RPL11, RPL12, RPL13, RPL13A, RPL14, RPL15, RPL17, RPL18, RPL18A, RPL19, RPL21, RPL22, RPL23, RPL23A, RPL24, RPL26, RPL27, RPL27A, RPL28, RPL29, RPL3, RPL30, RPL31, RPL32, RPL34, RPL35, RPL35A, RPL36, RPL36A, RPL37, RPL37A, RPL38, RPL39, RPL4, RPL41, RPL5, RPL6, RPL7, RPL7A, RPL8, RPL9, RPL9P7, RPL9P8, RPLP0, RPLP1, RPLP2, RPS10, RPS11, RPS12, RPS13, RPS14, RPS15, RPS15A, RPS16, RPS17, RPS18, RPS19, RPS2, RPS20, RPS21, RPS23, RPS24, RPS25, RPS26, RPS27, RPS28, RPS29, RPS3, RPS3A, RPS4X, RPS5, RPS6, RPS7, RPS8, RPS9, RPSA, UBA52, WARS1, WARS2
Small molecules (2): L-tryptophan; adenosine 5'-monophosphate

Pathway: Protein Synthesis: Tryptophan